Organism: Homo sapiens
Source: CellChatDB complex, pathway

Members (9):
CD36, CD47, COMP, SDC1, SDC4, THBS1, THBS2, THBS3, THBS4

Category: THBS